One subsystem of Imam2013 - Metabolic network in Rhodobacter sphaeroides (iRsp1140) (BioModels MODEL1304240000), a genome-scale metabolic model of Cereibacter sphaeroides: 11 reactions and 12 genes.

- D-Sorbitol + NAD <-> D-Fructose + NADH + H in the cytosol. sorbitol dehydrogenase, encoded by RSP_0095 or RSP_0096 or RSP_3704.
- Mannitol + NAD <-> D-Fructose + NADH + H in the cytosol. mannitol dehydrogenase, encoded by RSP_0096.
- ATP + D-Fructose -> ADP + D-Fructose6-phosphate + H in the cytosol. putative fructokinase, encoded by RSP_2257.
- D-Mannose6-phosphate <-> D-Fructose6-phosphate in the cytosol. D-mannose-6-phosphate aldose-ketose-isomerase, encoded by RSP_0834 or RSP_4053.
- D-Arabitol + NAD <-> D-Ribulose + NADH + H in the cytosol. mannitol dehydrogenase, encoded by RSP_0096.
- D-Mannose6-phosphate <-> D-Mannose1-phosphate in the cytosol. phosphomannomutase, encoded by RSP_0835 or RSP_4052.
- GDP + D-Mannose1-phosphate + H <-> Orthophosphate + GDP-mannose in the cytosol. mannose-1-phosphate guanylyltransferase (GDP), encoded by RSP_0834 or RSP_4053.
- GDP-mannose <-> GDP-4-dehydro-6-deoxy-D-mannose + H2O in the cytosol. NAD-dependent epimerase/dehydratase, encoded by RSP_4109.
- GDP-L-fucose + NADP <-> GDP-4-dehydro-6-deoxy-D-mannose + NADPH + H in the cytosol. putative nucleotide di-P-sugar epimerase or dehydratase, encoded by RSP_4108.
- ATP + D-Fructose1-phosphate -> ADP + D-Fructose1,6-bisphosphate + H in the cytosol. 1-phosphofructokinase, encoded by RSP_1787.
- D-Glyceraldehyde3-phosphate <-> Glyceronephosphate in the cytosol. triosephosphate isomerase, encoded by RSP_1947.

Subsystem: Fructose and mannose metabolism